Organism: Escherichia coli K-12 MG1655
Location: Cytoplasm
General function: Involved in sugar:hydrogen symporter activity
Specific function: General (non sugar-specific) component of the phosphoenolpyruvate-dependent sugar phosphotransferase system (sugar PTS). This major carbohydrate active-transport system catalyzes the phosphorylation of incoming sugar substrates concomitantly with their translocation across the cell membrane. The phosphoryl group from phosphoenolpyruvate (PEP) is transferred to the phosphoryl carrier protein HPr by enzyme I. Phospho-HPr then transfers it to the permease (enzymes II/III)

Metabolites
2(alpha-D-Mannosyl)-D-glycerate; 2(alpha-D-Mannosyl-6-phosphate)-D-glycerate; Arbutin 6-phosphate; Ascorbic acid; D-Fructose; D-Glucose; D-Maltose; D-Mannose; Dihydroxyacetone; Dihydroxyacetone phosphate; Fructose 1-phosphate; Fructose 6-phosphate; Galactitol; Galactitol 1-phosphate; Glucosamine; Glucosamine 6-phosphate; Glucose 6-phosphate; L-Ascorbate 6-phosphate; Maltose 6'-phosphate; Mannitol; Mannose 6-phosphate; N-Acetyl-D-glucosamine; N-Acetyl-D-Glucosamine 6-Phosphate; N-Acetyl-D-mannosamine 6-phosphate; N-Acetyl-D-muramoate; N-Acetylmannosamine; N-Acetylmuramic acid 6-phosphate; Phosphoenolpyruvic acid; Pyruvic acid; Sorbitol; Sorbitol-6-phosphate; Sucrose; Sucrose-6-phosphate; Trehalose; Trehalose 6-phosphate

Gene Ontology
Function: cation transmembrane transporter activity; cation:sugar symporter activity; ion transmembrane transporter activity; solute:cation symporter activity; substrate-specific transmembrane transporter activity; sugar:hydrogen symporter activity; transmembrane transporter activity; transporter activity
Process: carbohydrate transport; establishment of localization; phosphoenolpyruvate-dependent sugar phosphotransferase system; transport

References
PMID 9278503, PMID 3290198, PMID 2457575, PMID 2411636, PMID 10048929, PMID 1751501, PMID 16738553, PMID 8226757, PMID 3542036, PMID 9298646, PMID 8784179, PMID 2960675, PMID 2261470, PMID 7853396, PMID 1483471, PMID 8158637, PMID 8868480, PMID 9868784, PMID 9205837

Protein: Phosphocarrier protein HPr (ptsH, b2415, UniProt P0AA04); also called Histidine-containing protein